Subunit: COG6
Organism: Homo sapiens

Complexes listed under this subunit:
COG5-COG6-COG7 subcomplex: COG7, COG5, COG6 [CORUM, Compleat; PMID 15047703, 16020545]